N-acetylmuramate degradation in Citrobacter koseri (strain ATCC BAA-895 / CDC 4225-83 / SGSC4696)

Class: Amino-sugar metabolism

Regulator: HTH-type transcriptional regulator MurR, gene murR (CKO_00363), UniProt A8ADG3
  Function: Represses the expression of the murPQ operon involved in the uptake and degradation of N-acetylmuramic acid (MurNAc). Binds to two adjacent inverted repeats within the operator region. MurNAc 6-phosphate, the substrate of MurQ, is the specific inducer that weakens binding of MurR to the operator.
